One subsystem of Torres2019 - Contextualized P. pastoris GSMM under glucose growth and various oxygenation levels (BioModels MODEL1910040001), a genome-scale metabolic model of Komagataella pastoris: 14 reactions and 7 genes.

1. pyridoxal 5'-phosphate synthase (glutamine hydrolysing), EC 4.3.3.6
   L-Glutamine + Glyceraldehyde 3-phosphate + D-Ribulose 5-phosphate → 3 H2O + H+ + Phosphate + L-Glutamate + Pyridoxal 5'-phosphate  (cytosol)
   Genes: COBRAProtein54 or COBRAProtein55

2. O-Phospho-4-hydroxy-L-threonine:2-oxoglutarate aminotransferase, EC 2.6.1.52
   L-Glutamate + 2-Oxo-3-hydroxy-4-phosphobutanoate ⇌ 2-Oxoglutarate + O-Phospho-4-hydroxy-L-threonine  (cytosol)
   Genes: COBRAProtein241

3. pyridoxine 5'-phosphate synthase
   NAD+ + Pyruvate + Glyceraldehyde 3-phosphate + O-Phospho-4-hydroxy-L-threonine → 2 H2O + Phosphate + 2 CO2 + NADH + Pyridoxine 5'-phosphate  (cytosol)

4. pyridoxine 5'-phosphate oxidase, EC 1.4.3.5
   Oxygen + Pyridoxine 5'-phosphate → Pyridoxal 5'-phosphate + H2O2  (cytosol)
   Genes: COBRAProtein49

5. pyridoxal phosphatase
   H2O + Pyridoxal 5'-phosphate → Phosphate + Pyridoxal  (cytosol)
   Genes: COBRAProtein86 or COBRAProtein87

6. pyridoxine dehydrogenase, EC 1.1.1.65
   H+ + NADPH + Pyridoxal → NADP + Pyridoxine  (cytosol)
   Genes: COBRAProtein50 or COBRAProtein49

7. pyridoxine kinase, EC 2.7.1.35
   ATP + Pyridoxine → H+ + ADP + Pyridoxine 5'-phosphate  (cytosol)
   Genes: COBRAProtein86 or COBRAProtein87

8. pyridoxine oxidase, EC 1.4.3.5
   Oxygen + Pyridoxine → Pyridoxal + H2O2  (cytosol)
   Genes: COBRAProtein49 Closed in the default model.

9. pyridoxal kinase, EC 2.7.1.35
   ATP + Pyridoxal → H+ + ADP + Pyridoxal 5'-phosphate  (cytosol)
   Genes: COBRAProtein86 or COBRAProtein87

10. pyridoxal oxidase, EC 1.4.3.5
   2 H2O + Ammonium + 0.5 Oxygen + Pyridoxal → 2 H2O2 + Pyridoxamine  (cytosol)
   Genes: COBRAProtein49

11. pyridoxamine kinase, EC 2.7.1.35
   ATP + Pyridoxamine → H+ + ADP + Pyridoxamine 5'-phosphate  (cytosol)
   Genes: COBRAProtein86 or COBRAProtein87

12. hypothetical enyme, EC 3.1.3.74
   H2O + Pyridoxamine 5'-phosphate → Phosphate + Pyridoxamine  (cytosol)
   Genes: COBRAProtein86 or COBRAProtein87

13. pyridoxamine 5'-phosphate oxidase, EC 1.4.3.5
   H2O + Oxygen + Pyridoxamine 5'-phosphate → Ammonium + Pyridoxal 5'-phosphate + H2O2  (cytosol)
   Genes: COBRAProtein49

14. erythrose-4-phosphate dehydrogenase
   H2O + 2 NAD+ + D-Erythrose 4-phosphate ⇌ 3 H+ + 2 NADH + 2-Oxo-3-hydroxy-4-phosphobutanoate  (cytosol)

Subsystem: Pyridoxine Metabolism